MEOX1: pathway-derived functional interactions
Reactome functional interaction network. Organism: Homo sapiens.

MEOX1 is acted on by [expression control] ESR1, FOXA1.